dosCP
Escherichia coli K-12 MG1655, RegulonDB 14.5

Location: 1563334-1567140, reverse strand
Promoter sequences: the transcription start is the capital letter

Genes in order:
1. dosC (b1490): diguanylate cyclase DosC
2. dosP (b1489): oxygen-sensing c-di-GMP phosphodiesterase DosP

Transcription units:
- dosC, dosP; ends at a mapped terminator. Strong evidence, PMID 16418169, 18713317, 17010156, 20553324, 19332833.
